MNXR198137: 7,8-dihydroneopterin oxygenase

Reaction: 7,8-dihydroneopterin (MNXM1371237) + O2 (MNXM735438) = H(+) (MNXM1) + formate (MNXM39) + 7,8-dihydroxanthopterin (MNXM728849) + glycolaldehyde (MNXM734590)
Mass and charge balanced.
Compounds:
- 7,8-dihydroneopterin (MNXM1371237; chebi:17001), C9H13N5O4, charge 0, SMILES NC1=NC2=C(N=C([C@H](O)[C@H](O)CO)CN2)C(=O)N1
- O2 (MNXM735438; chebi:15379), O2, charge 0, SMILES O=O
- H(+) (MNXM1; mnx:PROTON), H, charge 1, SMILES [H+]
- formate (MNXM39; chebi:15740), CHO2, charge -1, SMILES [H]C(=O)[O-]
- 7,8-dihydroxanthopterin (MNXM728849; chebi:85130), C6H7N5O2, charge 0, SMILES NC1=NC(=O)C2NC(=O)CNC2=N1
- glycolaldehyde (MNXM734590; chebi:17071), C2H4O2, charge 0, SMILES O=CCO
EC numbers: 1.13.11.81 (7,8-dihydroneopterin oxygenase)

The same reaction in each source database:
- MetaCyc RXN-16480: D-erythro-7,8-dihydroneopterin + dioxygen => 7,8-dihydroxanthopterin + formate + glycolaldehyde + H+
- Rhea 45332: 7,8-dihydroneopterin + O2 = 7,8-dihydroxanthopterin + glycolaldehyde + formate + H(+)
